Organism: Homo sapiens

Receptors in cell-cell communication lists:
- CYSLTR1 (Cysteinyl leukotriene receptor 1): listed by MetaLinksDB; metabolite binding; score 800

Ligand: Amlexanox